Organism: Medicago truncatula (Barrel medic) (Medicago tribuloides)

Sub-pathway: L-histidine from 5-phospho-alpha-D-ribose 1-diphosphate
Step 4 of 9: 1-(5-phosphoribosyl)-5-[(5-phosphoribosylamino)methylideneamino] imidazole-4-carboxamide isomerase HISN3, chloroplastic, gene HISN3 (MTR_2g015010), UniProt G7IFI7, EC 5.3.1.16
  1-(5-phospho-beta-D-ribosyl)-5-[(5-phospho-beta-D-ribosylamino)methylideneamino]imidazole-4-carboxamide => 5-[(5-phospho-1-deoxy-D-ribulos-1-ylimino)methylamino]-1-(5-phospho-beta-D-ribosyl)imidazole-4-carboxamide [RHEA:15469] PMID:39186852
  Cofactors: Na(+)
  Location: Plastid, chloroplast
  Evidence for the pathway: experimental (PMID:39186852)

Pathway: L-histidine biosynthesis (amino-acid biosynthesis) in Medicago truncatula (Barrel medic) (Medicago tribuloides).
